Mercaptoethanol
organism not stated, Comparative Toxicogenomics Database, MeSH D008623

Mercaptoethanol results in increased expression of mRNA:
- SOD2 (PMID 7491977)

Mercaptoethanol results in increased expression of protein:
- SOD2 (PMID 7491977)

Effects on cell and tissue processes:
- Mercaptoethanol inhibits the reaction [Amphotericin B inhibits the reaction [Mitogens results in increased cell population proliferation]], in T-Lymphocytes (PMID 10760945)
- Mercaptoethanol inhibits the reaction [Buthionine Sulfoximine results in decreased cell population proliferation], in T-Lymphocytes (PMID 16339532)
- Mercaptoethanol results in increased cell population proliferation, in Lymphocytes, Cells, Cultured (PMID 3595735)
- Mercaptoethanol promotes the reaction [Mitogens results in increased lymphocyte activation], in Lymphocytes, Cells, Cultured (PMID 3595735)
